# SMO mutation
KEGG variant 6608v1, Homo sapiens
Type: Gain of function
Gene: SMO  protein smoothened precursor

Variations
  mutation W535L; ClinVar: 8117; dbSNP: rs121918347; COSM: 13146
  mutation R562Q; ClinVar: 8118; dbSNP: rs121918348; COSM: 13152

Networks
  HH signaling (cancer) (nt06217)
  Basal cell carcinoma (nt06269)
  HH signaling (nt06501)

Diseases
  Basal cell carcinoma (H00039)

References
  Lam CW et al. A frequent activated smoothened mutation in sporadic basal cell carcinomas. Oncogene 18:833-6 (1999) PMID:9989836
  Reifenberger J et al. Missense mutations in SMOH in sporadic basal cell carcinomas of the skin and primitive neuroectodermal tumors of the central nervous system. Cancer Res 58:1798-803 (1998) PMID:9581815
  Xie J et al. Activating Smoothened mutations in sporadic basal-cell carcinoma. Nature 391:90-2 (1998) PMID:9422511
